Pathway figure: Biosynthetic pathway of PNP to the coenzyme PLP and the salvage pathway of PLP in E
Paper: Conserved Pyridoxal 5'-Phosphate-Binding Protein YggS Impacts Amino Acid Metabolism through Pyridoxine 5'-Phosphate in Escherichia coli. Tomokazu Ito, et al. Appl Environ Microbiol. 2019 Jun 1;85(11):e00430-19. PMC6532037, FIG 9
Possible Homo sapiens genes, matched automatically to the figure's text: OFCC1, PNP, PLP1, PDXK

Caption: Biosynthetic pathway of PNP to the coenzyme PLP and the salvage pathway of PLP in E. coli. PNP is synthesized by the deoxyxylulose 5-phosphate (DXP)-dependent pathway. It is subsequently oxidized by PNP/PMP oxidase (PdxH) to produce PLP. PLP is recycled through a salvage pathway involving pyridoxal kinase (PdxK and PdxY), pyridoxal phosphatase (YbhA), and PdxH. The putative reactions in this pathway are represented by broken arrows.
